Target: PEX2
Organism: Homo sapiens
Identifier: P28328
Protein name: Peroxisome biogenesis factor 2

Regulation collected from pathway and interaction resources:
1. BIRC6+RPS27A complex activates PEX2 [SIGNOR; PMID 34199813]
2. BIRC6+UBA52 complex activates PEX2 [SIGNOR; PMID 34199813]
3. BIRC6+UBB complex activates PEX2 [SIGNOR; PMID 34199813]
4. BIRC6+UBC complex activates PEX2 [SIGNOR; PMID 34199813]
5. RPS27A+UBE2A complex activates PEX2 [SIGNOR; PMID 34199813]
6. RPS27A+UBE2B complex activates PEX2 [SIGNOR; PMID 34199813]
7. RPS27A+UBE2C complex activates PEX2 [SIGNOR; PMID 34199813]
8. RPS27A+UBE2D1 complex activates PEX2 [SIGNOR; PMID 34199813]
9. RPS27A+UBE2D2 complex activates PEX2 [SIGNOR; PMID 34199813]
10. RPS27A+UBE2D3 complex activates PEX2 [SIGNOR; PMID 34199813]
11. RPS27A+UBE2D4 complex activates PEX2 [SIGNOR; PMID 34199813]
12. RPS27A+UBE2E1 complex activates PEX2 [SIGNOR; PMID 34199813]
13. RPS27A+UBE2E2 complex activates PEX2 [SIGNOR; PMID 34199813]
14. RPS27A+UBE2E3 complex activates PEX2 [SIGNOR; PMID 34199813]
15. RPS27A+UBE2G1 complex activates PEX2 [SIGNOR; PMID 34199813]
16. RPS27A+UBE2G2 complex activates PEX2 [SIGNOR; PMID 34199813]
17. RPS27A+UBE2H complex activates PEX2 [SIGNOR; PMID 34199813]
18. RPS27A+UBE2I complex activates PEX2 [SIGNOR; PMID 34199813]
19. RPS27A+UBE2J1 complex activates PEX2 [SIGNOR; PMID 34199813]
20. RPS27A+UBE2J2 complex activates PEX2 [SIGNOR; PMID 34199813]
21. RPS27A+UBE2K complex activates PEX2 [SIGNOR; PMID 34199813]
22. RPS27A+UBE2L3 complex activates PEX2 [SIGNOR; PMID 34199813]
23. RPS27A+UBE2L5 complex activates PEX2 [SIGNOR; PMID 34199813]
24. RPS27A+UBE2L6 complex activates PEX2 [SIGNOR; PMID 34199813]
25. RPS27A+UBE2M complex activates PEX2 [SIGNOR; PMID 34199813]
26. RPS27A+UBE2N complex activates PEX2 [SIGNOR; PMID 34199813]
27. RPS27A+UBE2NL complex activates PEX2 [SIGNOR; PMID 34199813]
28. RPS27A+UBE2Q1 complex activates PEX2 [SIGNOR; PMID 34199813]
29. RPS27A+UBE2Q2 complex activates PEX2 [SIGNOR; PMID 34199813]
30. RPS27A+UBE2R2 complex activates PEX2 [SIGNOR; PMID 34199813]
31. RPS27A+UBE2S complex activates PEX2 [SIGNOR; PMID 34199813]
32. RPS27A+UBE2T complex activates PEX2 [SIGNOR; PMID 34199813]
33. RPS27A+UBE2U complex activates PEX2 [SIGNOR; PMID 34199813]
34. RPS27A+UBE2V1 complex activates PEX2 [SIGNOR; PMID 34199813]
35. RPS27A+UBE2V2 complex activates PEX2 [SIGNOR; PMID 34199813]
36. RPS27A+UBE2W complex activates PEX2 [SIGNOR; PMID 34199813]
37. RPS27A+UBE2Z complex activates PEX2 [SIGNOR; PMID 34199813]
38. UBA52+UBE2A complex activates PEX2 [SIGNOR; PMID 34199813]
39. UBA52+UBE2B complex activates PEX2 [SIGNOR; PMID 34199813]
40. UBA52+UBE2C complex activates PEX2 [SIGNOR; PMID 34199813]
41. UBA52+UBE2D1 complex activates PEX2 [SIGNOR; PMID 34199813]
42. UBA52+UBE2D2 complex activates PEX2 [SIGNOR; PMID 34199813]
43. UBA52+UBE2D3 complex activates PEX2 [SIGNOR; PMID 34199813]
44. UBA52+UBE2D4 complex activates PEX2 [SIGNOR; PMID 34199813]
45. UBA52+UBE2E1 complex activates PEX2 [SIGNOR; PMID 34199813]
46. UBA52+UBE2E2 complex activates PEX2 [SIGNOR; PMID 34199813]
47. UBA52+UBE2E3 complex activates PEX2 [SIGNOR; PMID 34199813]
48. UBA52+UBE2G1 complex activates PEX2 [SIGNOR; PMID 34199813]
49. UBA52+UBE2G2 complex activates PEX2 [SIGNOR; PMID 34199813]
50. UBA52+UBE2H complex activates PEX2 [SIGNOR; PMID 34199813]
51. UBA52+UBE2I complex activates PEX2 [SIGNOR; PMID 34199813]
52. UBA52+UBE2J1 complex activates PEX2 [SIGNOR; PMID 34199813]
53. UBA52+UBE2J2 complex activates PEX2 [SIGNOR; PMID 34199813]
54. UBA52+UBE2K complex activates PEX2 [SIGNOR; PMID 34199813]
55. UBA52+UBE2L3 complex activates PEX2 [SIGNOR; PMID 34199813]
56. UBA52+UBE2L5 complex activates PEX2 [SIGNOR; PMID 34199813]
57. UBA52+UBE2L6 complex activates PEX2 [SIGNOR; PMID 34199813]
58. UBA52+UBE2M complex activates PEX2 [SIGNOR; PMID 34199813]
59. UBA52+UBE2N complex activates PEX2 [SIGNOR; PMID 34199813]
60. UBA52+UBE2NL complex activates PEX2 [SIGNOR; PMID 34199813]
61. UBA52+UBE2Q1 complex activates PEX2 [SIGNOR; PMID 34199813]
62. UBA52+UBE2Q2 complex activates PEX2 [SIGNOR; PMID 34199813]
63. UBA52+UBE2R2 complex activates PEX2 [SIGNOR; PMID 34199813]
64. UBA52+UBE2S complex activates PEX2 [SIGNOR; PMID 34199813]
65. UBA52+UBE2T complex activates PEX2 [SIGNOR; PMID 34199813]
66. UBA52+UBE2U complex activates PEX2 [SIGNOR; PMID 34199813]
67. UBA52+UBE2V1 complex activates PEX2 [SIGNOR; PMID 34199813]
68. UBA52+UBE2V2 complex activates PEX2 [SIGNOR; PMID 34199813]
69. UBA52+UBE2W complex activates PEX2 [SIGNOR; PMID 34199813]
70. UBA52+UBE2Z complex activates PEX2 [SIGNOR; PMID 34199813]
71. UBB+UBE2A complex activates PEX2 [SIGNOR; PMID 34199813]
72. UBB+UBE2B complex activates PEX2 [SIGNOR; PMID 34199813]
73. UBB+UBE2C complex activates PEX2 [SIGNOR; PMID 34199813]
74. UBB+UBE2D1 complex activates PEX2 [SIGNOR; PMID 34199813]
75. UBB+UBE2D2 complex activates PEX2 [SIGNOR; PMID 34199813]
76. UBB+UBE2D3 complex activates PEX2 [SIGNOR; PMID 34199813]
77. UBB+UBE2D4 complex activates PEX2 [SIGNOR; PMID 34199813]
78. UBB+UBE2E1 complex activates PEX2 [SIGNOR; PMID 34199813]
79. UBB+UBE2E2 complex activates PEX2 [SIGNOR; PMID 34199813]
80. UBB+UBE2E3 complex activates PEX2 [SIGNOR; PMID 34199813]
81. UBB+UBE2G1 complex activates PEX2 [SIGNOR; PMID 34199813]
82. UBB+UBE2G2 complex activates PEX2 [SIGNOR; PMID 34199813]
83. UBB+UBE2H complex activates PEX2 [SIGNOR; PMID 34199813]
84. UBB+UBE2I complex activates PEX2 [SIGNOR; PMID 34199813]
85. UBB+UBE2J1 complex activates PEX2 [SIGNOR; PMID 34199813]
86. UBB+UBE2J2 complex activates PEX2 [SIGNOR; PMID 34199813]
87. UBB+UBE2K complex activates PEX2 [SIGNOR; PMID 34199813]
88. UBB+UBE2L3 complex activates PEX2 [SIGNOR; PMID 34199813]
89. UBB+UBE2L5 complex activates PEX2 [SIGNOR; PMID 34199813]
90. UBB+UBE2L6 complex activates PEX2 [SIGNOR; PMID 34199813]
91. UBB+UBE2M complex activates PEX2 [SIGNOR; PMID 34199813]
92. UBB+UBE2N complex activates PEX2 [SIGNOR; PMID 34199813]
93. UBB+UBE2NL complex activates PEX2 [SIGNOR; PMID 34199813]
94. UBB+UBE2Q1 complex activates PEX2 [SIGNOR; PMID 34199813]
95. UBB+UBE2Q2 complex activates PEX2 [SIGNOR; PMID 34199813]
96. UBB+UBE2R2 complex activates PEX2 [SIGNOR; PMID 34199813]
97. UBB+UBE2S complex activates PEX2 [SIGNOR; PMID 34199813]
98. UBB+UBE2T complex activates PEX2 [SIGNOR; PMID 34199813]
99. UBB+UBE2U complex activates PEX2 [SIGNOR; PMID 34199813]
100. UBB+UBE2V1 complex activates PEX2 [SIGNOR; PMID 34199813]
101. UBB+UBE2V2 complex activates PEX2 [SIGNOR; PMID 34199813]
102. UBB+UBE2W complex activates PEX2 [SIGNOR; PMID 34199813]
103. UBB+UBE2Z complex activates PEX2 [SIGNOR; PMID 34199813]
104. UBC+UBE2A complex activates PEX2 [SIGNOR; PMID 34199813]
105. UBC+UBE2B complex activates PEX2 [SIGNOR; PMID 34199813]
106. UBC+UBE2C complex activates PEX2 [SIGNOR; PMID 34199813]
107. UBC+UBE2D1 complex activates PEX2 [SIGNOR; PMID 34199813]
108. UBC+UBE2D2 complex activates PEX2 [SIGNOR; PMID 34199813]
109. UBC+UBE2D3 complex activates PEX2 [SIGNOR; PMID 34199813]
110. UBC+UBE2D4 complex activates PEX2 [SIGNOR; PMID 34199813]
111. UBC+UBE2E1 complex activates PEX2 [SIGNOR; PMID 34199813]
112. UBC+UBE2E2 complex activates PEX2 [SIGNOR; PMID 34199813]
113. UBC+UBE2E3 complex activates PEX2 [SIGNOR; PMID 34199813]
114. UBC+UBE2G1 complex activates PEX2 [SIGNOR; PMID 34199813]
115. UBC+UBE2G2 complex activates PEX2 [SIGNOR; PMID 34199813]
116. UBC+UBE2H complex activates PEX2 [SIGNOR; PMID 34199813]
117. UBC+UBE2I complex activates PEX2 [SIGNOR; PMID 34199813]
118. UBC+UBE2J1 complex activates PEX2 [SIGNOR; PMID 34199813]
119. UBC+UBE2J2 complex activates PEX2 [SIGNOR; PMID 34199813]
120. UBC+UBE2K complex activates PEX2 [SIGNOR; PMID 34199813]
121. UBC+UBE2L3 complex activates PEX2 [SIGNOR; PMID 34199813]
122. UBC+UBE2L5 complex activates PEX2 [SIGNOR; PMID 34199813]
123. UBC+UBE2L6 complex activates PEX2 [SIGNOR; PMID 34199813]
124. UBC+UBE2M complex activates PEX2 [SIGNOR; PMID 34199813]
125. UBC+UBE2N complex activates PEX2 [SIGNOR; PMID 34199813]
126. UBC+UBE2NL complex activates PEX2 [SIGNOR; PMID 34199813]
127. UBC+UBE2Q1 complex activates PEX2 [SIGNOR; PMID 34199813]
128. UBC+UBE2Q2 complex activates PEX2 [SIGNOR; PMID 34199813]
129. UBC+UBE2R2 complex activates PEX2 [SIGNOR; PMID 34199813]
130. UBC+UBE2S complex activates PEX2 [SIGNOR; PMID 34199813]
131. UBC+UBE2T complex activates PEX2 [SIGNOR; PMID 34199813]
132. UBC+UBE2U complex activates PEX2 [SIGNOR; PMID 34199813]
133. UBC+UBE2V1 complex activates PEX2 [SIGNOR; PMID 34199813]
134. UBC+UBE2V2 complex activates PEX2 [SIGNOR; PMID 34199813]
135. UBC+UBE2W complex activates PEX2 [SIGNOR; PMID 34199813]
136. UBC+UBE2Z complex activates PEX2 [SIGNOR; PMID 34199813]
137. FOXP3 (Forkhead box protein P3) regulates transcription of PEX2 [HTRIdb; PMID 20554955]
138. Binding partners, no direction known: ERG28 [HPRD, SPIKE; PMID 16169070]; PEX10 [HPRD, SPIKE; PMID 10837480, 16189514]; TLE1 [HPRD, SPIKE; PMID 16169070]

Intercellular roles and location: intracellular, transmembrane, transmembrane predicted